Organism: Symbiobacterium thermophilum (strain DSM 24528 / JCM 14929 / IAM 14863 / T)

Sub-pathway: L-isoleucine from 2-oxobutanoate
Step 3 of 4: Dihydroxy-acid dehydratase, gene ilvD (STH2685), UniProt Q67KX6, EC 4.2.1.9
  (2R)-2,3-dihydroxy-3-methylbutanoate => 3-methyl-2-oxobutanoate + H2O [RHEA:24809]
  (2R,3R)-2,3-dihydroxy-3-methylpentanoate => (S)-3-methyl-2-oxopentanoate + H2O [RHEA:27694]
  Cofactors: [2Fe-2S] cluster, Mg(2+)
  Evidence for the pathway: by sequence model

Pathway: L-isoleucine biosynthesis (amino-acid biosynthesis) in Symbiobacterium thermophilum (strain DSM 24528 / JCM 14929 / IAM 14863 / T).
